Insulin-like growth factor 1 receptor (gene IGF1R, UniProt P08069, HMDBP01188, locus 15q26.3); also called CD221 antigen, IGF-I receptor, Insulin-like growth factor 1 receptor alpha chain, Insulin-like growth factor 1 receptor beta chain, Insulin-like growth factor I receptor

Organism: Homo sapiens
Type: enzyme
EC: 2.7.10.1
Location: Membrane; Single-pass type I membrane protein
General function: Involved in transmembrane receptor protein tyrosine kinase activity
Specific function: This receptor binds insulin-like growth factor 1 (IGF1) with a high affinity and IGF2 with a lower affinity. It has a tyrosine-protein kinase activity, which is necessary for the activation of the IGF1-stimulated downstream signaling cascade. When present in a hybrid receptor with INSR, binds IGF1. PubMed:12138094 shows that hybrid receptors composed of IGF1R and INSR isoform Long are activated with a high affinity by IGF1, with low affinity by IGF2 and not significantly activated by insulin, and that hybrid receptors composed of IGF1R and INSR isoform Short are activated by IGF1, IGF2 and insulin. In contrast, PubMed:16831875 shows that hybrid receptors composed of IGF1R and INSR isoform Long and hybrid receptors composed of IGF1R and INSR isoform Short have similar binding characteristics, both bind IGF1 and have a low affinity for insulin
Domains: Pkinase_Tyr (PF07714), Furin-like (PF00757), Recep_L_domain (PF01030), fn3 (PF00041)

Associated metabolites
Adenosine triphosphate; ADP; D-Mannose (PMID 17139284, 17016423)

Gene Ontology
Component: membrane; membrane part; intrinsic to membrane; integral to membrane; cell part
Function: growth factor binding; transmembrane receptor protein tyrosine kinase activity; protein kinase activity; protein tyrosine kinase activity; insulin-like growth factor binding; catalytic activity; binding; transferase activity; transferase activity, transferring phosphorus-containing groups; kinase activity; nucleoside binding; purine nucleoside binding; adenyl nucleotide binding; adenyl ribonucleotide binding; atp binding; protein binding
Process: transmembrane receptor protein tyrosine kinase signaling pathway; enzyme linked receptor protein signaling pathway; insulin-like growth factor receptor signaling pathway; protein amino acid autophosphorylation; protein amino acid phosphorylation; phosphorylation; cell surface receptor linked signaling pathway; signaling pathway; signaling; phosphate metabolic process; phosphorus metabolic process; cellular metabolic process; metabolic process

References
PMID 15489334, PMID 18669648, PMID 18691976, PMID 19369195, PMID 18083107, PMID 17344846, PMID 8247543, PMID 2877871, PMID 1316909, PMID 1711844, PMID 8257688, PMID 2211730, PMID 1846292, PMID 8452530, PMID 7679099, PMID 7541045, PMID 9355755, PMID 9202395, PMID 9822622, PMID 10454568, PMID 11162456, PMID 12138094, PMID 15878855, PMID 16831875, PMID 14657428, PMID 15928254